Crtc1 (MGI:MGI:2142523)
GO-CAM causal activity model. Organism: Mus musculus.

Annotated activities:
- Crtc1 acts causally upstream of or within negative regulation of membrane hyperpolarization (occurs in dentate gyrus; occurs in hippocampal neuron) [PMID 23223304]
- Crtc1 acts causally upstream of or within positive regulation of transcription by RNA polymerase II (occurs in hippocampal neuron) [PMID 23223304]
- Crtc1 acts causally upstream of or within metabolic process [PMID 19734865]
- Crtc1 acts causally upstream of or within memory (occurs in dentate gyrus) [PMID 23223304]
- Crtc1 acts causally upstream of or within energy homeostasis [PMID 19734865]
Other statements:
- Crtc1 (located in cytoplasm (part of hippocampal neuron)) [PMID 23223304]
- Crtc1 (located in nucleus (part of hippocampal neuron)) [PMID 23223304]